MNXR196227: WecA

Reaction: UDP-N-acetyl-alpha-D-glucosamine + di-trans,octa-cis-undecaprenyl phosphate = UMP + N-acetyl-alpha-D-glucosaminyl-di-trans,octa-cis-undecaprenyl diphosphate
Mass and charge balanced.
EC numbers: 2.7.8.33 (UDP-N-acetylglucosamine--undecaprenyl-phosphate N-acetylglucosaminephosphotransferase)

The same reaction in each source database:
- MetaCyc GLCNACPTRANS-RXN: UDP-N-acetyl-alpha-D-glucosamine + di-trans,octa-cis-undecaprenyl phosphate => alpha-D-GlcNAc-PP-Und + UMP
- Rhea 28090: di-trans,octa-cis-undecaprenyl phosphate + UDP-N-acetyl-alpha-D-glucosamine = N-acetyl-alpha-D-glucosaminyl-di-trans,octa-cis-undecaprenyl diphosphate + UMP
- ModelSEED rxn19774 (WecA; GLCNACPTRANS-RXN.e; GPT (ambiguous); GlcNAc-P-P-Und synthase; TagO; UDP-GIcNAc:undecaprenyl phosphate N-acetylglucosaminyl 1-P transferase; UDP-GlcNAc:undecaprenyl-phosphate GlcNAc-1-phosphate transferase; UDP-N-acetyl-D-glucosamine:ditrans,octacis-undecaprenyl phosphate N-acetyl-D-glucosaminephosphotransferase; UDP-N-acetylglucosamine:undecaprenyl-phosphate GlcNAc-1-phosphate transferase; WecA transferase): UDP-N-acetylglucosamine + di-trans,poly-cis-Undecaprenyl phosphate = UMP + Undecaprenyl diphospho N-acetyl-glucosamine
